# CACNA1F mutation
KEGG variant 778v1, Homo sapiens
Type: Loss of function
Gene: CACNA1F  voltage-dependent L-type calcium channel subunit alpha-1F isoform 1

Variations:
mutations; OmimVar: 300110

Networks:
Calcium signaling (nt06528)

Diseases:
Cone-rod dystrophy and cone dystrophy (H00481)
Aland Island eye disease (H00690)
Congenital stationary night blindness (H00787)

References:
Kessi M et al. Calcium channelopathies and intellectual disability: a systematic review. Orphanet J Rare Dis 16:219 (2021) PMID:33985586
